Reaction: UDP-N-acetyl-alpha-D-glucosamine (MNXM1104529) + UDP-alpha-D-galactose (MNXM1104754) = UMP (MNXM1104823) + H(+) (MNXM1) + UDP-N-acetyl-6-(alpha-D-galactose-1-phospho)-alpha-D-glucosamine (MNXM737064)
Mass and charge balanced.
Compounds:
- UDP-N-acetyl-alpha-D-glucosamine (MNXM1104529; chebi:57705), C17H25N3O17P2, charge -2, SMILES CC(=O)N[C@H]1[C@@H](OP(=O)([O-])OP(=O)([O-])OC[C@H]2O[C@@H](N3C=CC(=O)NC3=O)[C@H](O)[C@@H]2O)O[C@H](CO)[C@@H](O)[C@@H]1O
- UDP-alpha-D-galactose (MNXM1104754; chebi:66914), C15H22N2O17P2, charge -2, SMILES O=C1C=CN([C@@H]2O[C@H](COP(=O)([O-])OP(=O)([O-])O[C@H]3O[C@H](CO)[C@H](O)[C@H](O)[C@H]3O)[C@@H](O)[C@H]2O)C(=O)N1
- UMP (MNXM1104823; chebi:57865), C9H11N2O9P, charge -2, SMILES O=C1C=CN([C@@H]2O[C@H](COP(=O)([O-])[O-])[C@@H](O)[C@H]2O)C(=O)N1
- H(+) (MNXM1; mnx:PROTON), H, charge 1, SMILES [H+]
- UDP-N-acetyl-6-(alpha-D-galactose-1-phospho)-alpha-D-glucosamine (MNXM737064; chebi:68560), C23H35N3O25P3, charge -3, SMILES CC(=O)N[C@H]1[C@@H](OP(=O)([O-])OP(=O)([O-])OC[C@H]2O[C@@H](N3C=CC(=O)NC3=O)[C@H](O)[C@@H]2O)O[C@H](COP(=O)([O-])O[C@H]2O[C@H](CO)[C@H](O)[C@H](O)[C@H]2O)[C@@H](O)[C@@H]1O

The same reaction in each source database:
- KEGG: UDP-alpha-D-galactose + UDP-N-acetyl-alpha-D-glucosamine <=> UMP + UDP-N-acetyl-6-(alpha-D-galactose-1-phospho)-alpha-D-glucosamine
- MetaCyc: UDP-alpha-D-galactose + UDP-N-acetyl-alpha-D-glucosamine => H+ + UDP-N-acetyl-6-(alpha-D-galactose-1-phospho)-alpha-D-glucosamine + UMP
- Rhea: UDP-N-acetyl-alpha-D-glucosamine + UDP-alpha-D-galactose = UDP-N-acetyl-6-(alpha-D-galactose-1-phospho)-alpha-D-glucosamine + UMP + H(+)
- ModelSEED: UDP-N-acetylglucosamine + UDP-galactose = H+ + UMP + UDP-N-acetyl-6-(D-galactose-1-phospho)-D-glucosamine
- ModelSEED: UDP-N-acetylglucosamine + UDP-D-galactopyranose = H+ + UMP + UDP-N-acetyl-6-(D-galactose-1-phospho)-D-glucosamine

Names: UDP-alpha-D-galactose:UDP-N-acetyl-alpha-D-glucosamine galactose phosphotransferase; UDP-galactose:UDP-N-acetyl-D-glucosamine galactose phosphotransferase; R00504; UDP-galactose-UDP-N-acetylglucosamine galactose phosphotransferase; UDPgalactose:UDP-N-acetyl-D-glucosamine galactosephosphotransferase; galactose-1-phosphotransferase; galactosyl phosphotransferase; uridine diphosphogalactose-uridine diphosphoacetylglucosamine galactose-1-phosphotransferase; UDP-galactose--UDP-N-acetylglucosamine galactose phosphotransferase
EC numbers: 2.7.8.18 (UDP-galactose--UDP-N-acetylglucosamine galactose phosphotransferase)
Source identifiers: KEGG R00504, MetaCyc 2.7.8.18-RXN, Rhea 22440, ModelSEED rxn00357, ModelSEED rxn40977
MetaNetX MNXR146942
